Glycine biosynthesis in Yersinia pestis (strain Pestoides F)

Class: Amino-acid biosynthesis

Sub-pathway: glycine from L-serine
Step 1 of 1: Serine hydroxymethyltransferase, gene glyA (YPDSF_2251), UniProt A4TMW4, EC 2.1.2.1
  (6R)-5,10-methylene-5,6,7,8-tetrahydrofolate + glycine + H2O = (6S)-5,6,7,8-tetrahydrofolate + L-serine [RHEA:15481]
  Cofactors: pyridoxal 5'-phosphate
  Location: Cytoplasm
  Evidence for the pathway: by sequence model
